AGPAT2: innate immunity interactions
Curated in InnateDB. Organism: Homo sapiens.

- PHF11 physically associates with AGPAT2 (physical association). two hybrid array, PMID 21988832